MNXR133141: thrombin

Reaction: Peptide + Coagulation Factor XIIIa = Coagulation Factor XIII
Not balanced or not checked.
Compounds:
- Peptide (MNXM1104003; sabiorkM:2562), C4H6N2O3*2, charge 0, SMILES [*]C(N)C(=O)NC([*])C(=O)O
- Coagulation Factor XIIIa (MNXM167462; sabiorkM:21084)
- Coagulation Factor XIII (MNXM167461; sabiorkM:21085)
EC numbers: 3.4.21.5 (thrombin)

The same reaction in each source database:
- SABIO-RK 7033: Coagulation Factor XIII = Peptide + Coagulation Factor XIIIa
